Curated lipid reactions of one Macaca fascicularis enzyme (SwissLipids):

- cholesteryl (9Z-octadecenoate) => cholesteryl (9Z-octadecenoate) [RHEA:43349]
- 1,2,3-tri-(9Z-octadecenoyl)-glycerol => 1,2,3-tri-(9Z-octadecenoyl)-glycerol [RHEA:43353]

Together, these records describe CETP (Cholesteryl ester transfer protein, P47896), Macaca fascicularis.